GBP1 (Homo sapiens): relations recorded in Comparative Toxicogenomics Database
This database curates links between chemicals and genes. Its gene-to-gene pairs are inferred by rule, often only because both genes are linked to the same chemical, so the cited papers may not show a direct effect.

GBP1 has its expression controlled by IFNA1 [PMID 20370541]; IFNA13 [PMID 20370541]; IFNA2; IFNG; LPL.
GBP1 is affected by (-)-demecolcine [PMID 23649840]; (-)-epigallocatechin 3-gallate [PMID 16084531]; 1,4-benzoquinone [PMID 31248982]; 17beta-estradiol [PMID 16705744, 31614463]; 2,3,7,8-tetrachlorodibenzodioxine [PMID 23152189]; 6alpha-methylprednisolone [PMID 19192274]; 8'-apo-beta,psi-caroten-8'-al [PMID 17034753]; Arsenic [PMID 28793237, 32525701]; Bisphenol B [PMID 34186270]; LY294002 [PMID 15994321]; N(alpha)-methyl-L-tryptophan [PMID 22595364, 31054353]; N-acetyl-L-cysteine [PMID 16084531]; N-nitrosodiethylamine [PMID 21527772]; S-(1,2-dichlorovinyl)-L-cysteine [PMID 35811015]; Selenium [PMID 19244175]; Vincristine [PMID 23649840]; Vitamin E [PMID 19244175]; aflatoxin B1 [PMID 20106945]; all-trans-retinoic acid [PMID 23830798, 33167477]; aristolochic acid A [PMID 33212167]; azathioprine [PMID 19192274]; benzo[a]pyrene diol epoxide I [PMID 20382639]; beta-carotene [PMID 17034753]; bis(2-chloroethyl) sulfide [PMID 25102026]; bisphenol A [PMID 20170705, 31601247].
GBP1 is affected by bisphenol F [PMID 34186270]; butan-1-ol [PMID 29432896]; calcitriol [PMID 21592394]; chromium(6+) [PMID 30690063]; cisplatin [PMID 27392435]; cyclosporin A [PMID 20106945, 22147139]; diallyl disulfide [PMID 36758788]; diclofenac [PMID 19192274]; divanadium pentaoxide [PMID 17459161]; doxorubicin [PMID 29803840]; ethyl methanesulfonate [PMID 23649840]; formaldehyde [PMID 20655997, 23649840]; fulvestrant [PMID 31601247]; genistein [PMID 16705744, 20884965]; indometacin [PMID 16984733]; isobutanol [PMID 29432896]; lipopolysaccharide [PMID 21461237, 30501627, 35811015]; lucanthone [PMID 21148553]; malathion [PMID 37047231]; methotrexate [PMID 19192274, 21621594]; methylarsonous acid [PMID 24625837]; methylmercury chloride [PMID 28001369]; nickel atom [PMID 23195993, 24768652, 25583101]; nickel dichloride [PMID 17312168]; ochratoxin A [PMID 29098329].
GBP1 is affected by paraquat [PMID 35182771]; piroxicam [PMID 19192274]; potassium chromate [PMID 22714537]; prednisolone [PMID 19192274, 21621594]; propanal [PMID 26079696]; silicon dioxide [PMID 25351596]; sodium arsenite [PMID 34032870]; sodium aurothiomalate [PMID 19192274]; temozolomide [PMID 31758290]; testosterone [PMID 21592394]; testosterone enanthate [PMID 17440010]; triadimefon [PMID 26705709]; urethane [PMID 28818685]; valproic acid [PMID 17292431, 25979313]; zidovudine [PMID 20370541].